Pathway: menaquinone biosynthesis
Organism: Lactococcus lactis subsp. lactis (strain IL1403) (Streptococcus lactis)

Class: Quinol/quinone metabolism

Member: 2-succinyl-5-enolpyruvyl-6-hydroxy-3-cyclohexene-1-carboxylate synthase, gene menD (LL0731), UniProt Q9CHK0, EC 2.2.1.9
  isochorismate + 2-oxoglutarate + H(+) = 5-enolpyruvoyl-6-hydroxy-2-succinyl-cyclohex-3-ene-1-carboxylate + CO2 [RHEA:25593]
  Cofactors: Mg(2+), Mn(2+), thiamine diphosphate
  Evidence for the pathway: by sequence model
Member: 2-succinylbenzoate--CoA ligase, gene menE (LL0728), UniProt Q9CHK3, EC 6.2.1.26
  2-succinylbenzoate + ATP + CoA = 2-succinylbenzoyl-CoA + AMP + diphosphate [RHEA:17009]
  Function: Converts 2-succinylbenzoate (OSB) to 2-succinylbenzoyl-CoA (OSB-CoA).
  Evidence for the pathway: by sequence model

Sub-pathway: menaquinol from 1,4-dihydroxy-2-naphthoate
Step 2 of 2: Demethylmenaquinone methyltransferase, gene menG (LL1669.1), UniProt P49016, EC 2.1.1.163
  a 2-demethylmenaquinol + S-adenosyl-L-methionine = a menaquinol + S-adenosyl-L-homocysteine + H(+) [RHEA:42640]
  Function: Methyltransferase required for the conversion of demethylmenaquinol (DMKH2) to menaquinol (MKH2).
  Evidence for the pathway: by sequence model
